Relations of Homo sapiens AMPD3 in HumanCyc, through Pathway Commons
These relations were computed from reaction records, so a cited paper may support only one of the underlying steps.

AMPD3 catalyses a step that follows the step catalysed by AACS [PMID 1400401, 1429593, 2345176, 7061490, 9857047, 10843999 and 3 more]; AARS1 [PMID 1429593, 7654687, 9857047, 16906134]; AARS2; ACSBG1 [PMID 1429593, 9857047, 10954726, 12975357, 16371355]; ACSBG2 [PMID 1400401, 1429593, 2345176, 9857047, 10954726, 12975357 and 3 more]; ACSF3 [PMID 21846720]; ACSL1 [PMID 1400401, 1429593, 1531127, 2345176, 9857047, 10548543 and 3 more]; ACSL3 [PMID 1400401, 1429593, 1531127, 2345176, 9857047, 10548543 and 7 more]; ACSL6 [PMID 1429593, 9857047, 10548543, 15655248, 17379924, 17681178]; ACSM1 [PMID 10434065, 11470804]; ACSM3; ACSM4; ACSM5; ACSM6; ACSS1; ACSS2 [PMID 1400401, 1429593, 2345176, 9857047, 10843999, 12623130]; ACSS3; ADK [PMID 970863, 1400401, 2345176]; ADPGK [PMID 1429593, 9857047, 22219026, 23168256]; ADPRM [PMID 1429593, 9857047, 17052728, 18462755, 21389046, 25692488]; ADSL [PMID 1302001, 1400401, 1429593, 2004782, 2345176, 8366112 and 3 more]; APRT [PMID 457664, 1400401, 1429593, 2345176, 7056730, 9857047 and 3 more]; ASNS [PMID 1400401, 1429593, 2345176, 2564390, 2886907, 9857047]; ASS1 [PMID 518841, 1429593, 6766737, 9857047, 17496144, 18263583 and 2 more]; BPNT1 [PMID 1400401, 1429593, 2345176, 9857047, 10224133].
AMPD3 catalyses a step that follows the step catalysed by BPNT2 [PMID 21549350]; CARS1 [PMID 1429593, 9857047, 11347887]; CARS2; CTU1 [PMID 19151091]; CTU2 [PMID 19151091]; DARS1 [PMID 1429593, 8052601, 8078941, 8188258, 8449960, 9278442 and 5 more]; DARS2; EARS2; ENPP1 [PMID 1315502, 1400401, 1429593, 2345176, 8001561, 9857047]; ENPP3; ENTPD1 [PMID 8529670, 8955160]; ENTPD3; ENTPD8; EPRS1 [PMID 1429593, 1556743, 1988429, 2227938, 3290852, 8052601 and 9 more]; FARS2; FARSA [PMID 1429593, 9857047, 11858721]; FARSB [PMID 1429593, 9857047, 11858721]; FHIT; GARS1 [PMID 1429593, 9857047, 12690580]; GMPS [PMID 1400401, 1429593, 2345176, 7706277, 8089153, 9857047 and 1 more]; GPHN [PMID 1429593, 9857047, 9990024, 11095995]; HARS1 [PMID 1429593, 9857047, 11829477]; HARS2; IARS1 [PMID 1429593, 8052601, 8078941, 8188258, 8449960, 9278442 and 5 more]; IARS2.
AMPD3 catalyses a step that follows the step catalysed by KARS1 [PMID 1429593, 8052601, 8078941, 8188258, 8449960, 9278442 and 5 more]; LARS1 [PMID 1429593, 8052601, 8078941, 8188258, 8449960, 9278442 and 5 more]; LARS2; MARS1 [PMID 1429593, 8052601, 8078941, 8188258, 8449960, 9278442 and 5 more]; MARS2; NADSYN1 [PMID 1400401, 1429593, 2345176, 9857047, 12547821]; NARS1 [PMID 1429593, 9421509, 9857047]; NARS2; NUDT5 [PMID 1400401, 1429593, 2345176, 9857047, 10567213, 10722730 and 5 more]; NUDT9; PARS2; PPCS [PMID 1400401, 1429593, 2345176, 9857047, 11923312, 12906824]; PRPS1 [PMID 1400401, 1429593, 2345176, 4328836, 8253776, 9857047]; PRPS1L1 [PMID 1429593, 4328836, 9857047]; PRPS2 [PMID 1400401, 1429593, 2345176, 4328836, 8253776, 9857047]; QARS1 [PMID 1429593, 8052601, 8078941, 8188258, 8449960, 9278442 and 5 more]; RARS1 [PMID 1429593, 8052601, 8078941, 8188258, 8449960, 9278442 and 5 more]; RARS2; SARS1 [PMID 1429593, 7540217, 8890909, 9431993, 9637248, 9857047]; SARS2; SEPHS1 [PMID 1400401, 2345176, 6461656, 8811175]; SEPHS2 [PMID 1429593, 9857047, 15534230]; SLC27A2 [PMID 1400401, 1429593, 2345176, 9857047, 10198260, 10479480 and 9 more]; SLC27A4 [PMID 9, 2009, 1400401, 2345176, 10518211, 12856180 and 6 more]; SLC27A5 [PMID 1400401, 1429593, 2345176, 9857047, 10479480, 10749848 and 5 more].
AMPD3 catalyses a step that follows the step catalysed by TARS1 [PMID 1429593, 7118399, 9857047]; TARS2; TARS3; TKFC [PMID 4688871]; TPK1 [PMID 1429593, 9857047, 11342111, 11342117, 11435118]; TRPM2; VARS1 [PMID 1429593, 8428657, 9857047]; VARS2; WARS1 [PMID 1373391, 1429593, 1761529, 9857047, 14660560]; WARS2; YARS1 [PMID 1429593, 9857047, 14671330, 16429158]; YARS2.
AMPD3 catalyses a step that precedes the step catalysed by ADSS1 [PMID 1429593, 1592113, 9857047, 15786719]; ADSS2 [PMID 1400401, 1429593, 1592113, 2004783, 2345176, 9857047 and 1 more]; CPS1 [PMID 6249820, 7248316]; GLUL [PMID 1400401, 1429593, 2345176, 8551033, 9359847, 9857047 and 2 more]; GMPR; GMPR2; GNPDA1; GNPDA2; IMPDH1 [PMID 1400401, 1429593, 2345176, 2902093, 7763314, 7903306 and 2 more]; IMPDH2 [PMID 1400401, 1429593, 2345176, 7763314, 7903306, 9857047 and 1 more]; NT5C2 [PMID 1383219, 1400401, 1429593, 2159925, 2345176, 2549385 and 7 more].
AMPD3 controls consumption of adenosine 5'-monophosphate(2-) [PMID 1429593, 9857047].
AMPD3 controls production of IMP(2-) [PMID 1400401, 1429593, 2345176, 9857047]; ammonium [PMID 1400401, 1429593, 2345176, 9857047].